# Akuammiline
KEGG compound C22951

[Properties]
Formula: C23H26N2O4
Exact mass: 394.1893
Mol weight: 394.46

[Reactions]
Acetyl-CoA + Rhazimol <=> CoA + Akuammiline (R13362, EC 2.3.1.322)

[Pathways]
Indole alkaloid biosynthesis (map00901)
Biosynthesis of secondary metabolites (map01110)

[Cross-references]
CAS: 1897-26-3
PubChem: 500141082
